Relations of Homo sapiens RINL in Comparative Toxicogenomics Database, through Pathway Commons
This database curates links between chemicals and genes. Its gene-to-gene pairs are inferred by rule, often only because both genes are linked to the same chemical, so the cited papers may not show a direct effect.

RINL has its expression controlled by TGFB1 [PMID 30165855].
RINL is affected by 17beta-estradiol [PMID 30165855]; Aflatoxin B2 alpha [PMID 30157460]; Rosiglitazone [PMID 25572481]; acrylamide [PMID 32763439]; aristolochic acid A [PMID 33212167]; benzo[a]pyrene [PMID 27901495, 30157460, 32234424]; bisphenol A [PMID 31601247]; caffeine [PMID 35688186]; cisplatin [PMID 27392435]; fulvestrant [PMID 31601247]; hydralazine [PMID 17183730]; ozone [PMID 35430440]; paracetamol [PMID 22230336]; propanal [PMID 26079696]; sulforaphane [PMID 31838189]; testosterone [PMID 33359661]; troglitazone [PMID 25572481]; urethane [PMID 28818685]; valproic acid [PMID 17183730, 29154799].